Pathway figure: New Targeted Antioxidant Strategies for Cardiovascular Disease Treatment
Paper: Next-Generation Antioxidants in Cardiovascular Disease: Mechanistic Insights and Emerging Therapeutic Strategies. Desh Deepak Singh, et al. Antioxidants (Basel). 2026 Feb;15(2). PMC12938358, F5

Caption: New Targeted Antioxidant Strategies for Cardiovascular Disease Treatment. This graphic reveals new, cutting-edge treatment strategies being developed to get around the shortcomings of traditional antioxidant treatments for cardiovascular disease (CVD). Targeted mitochondria antioxidants (i.e., MitoQ, SkQ1, and SS-31) work on ROS production right at their source in the mitochondria and improve mitochondrial function. NOX inhibitors provide precise regulation of pathological ROS formation by blocking NADPH oxidase activity and include small-molecule blockers like GKT137831 as well as anti-NOX modulators. Activators of the Nrf2 transcription factor increase endogenous antioxidant capacity by activating the Nrf2–ARE pathway (i.e., what happens when Nrf2 gets stimulated). Together, these strategies can provide superior ability to regulate the redox state of cells compared with traditional antioxidant treatments while specifically targeting the underlying oxidative stress pathways involved in CVD
